Organism: Acidothermus cellulolyticus (strain ATCC 43068 / DSM 8971 / 11B)

Member: Bifunctional protein FolD, gene folD (Acel_0385), UniProt A0LRU9, EC 1.5.1.5, 3.5.4.9
  (6R)-5,10-methylene-5,6,7,8-tetrahydrofolate + NADP(+) = (6R)-5,10-methenyltetrahydrofolate + NADPH [RHEA:22812]
  (6R)-5,10-methenyltetrahydrofolate + H2O = (6R)-10-formyltetrahydrofolate + H(+) [RHEA:23700]
  Function: Catalyzes the oxidation of 5,10-methylenetetrahydrofolate to 5,10-methenyltetrahydrofolate and then the hydrolysis of 5,10-methenyltetrahydrofolate to 10-formyltetrahydrofolate.
  Evidence for the pathway: by sequence model
Member: Serine hydroxymethyltransferase, gene glyA (Acel_1537), UniProt A0LV49, EC 2.1.2.1
  (6R)-5,10-methylene-5,6,7,8-tetrahydrofolate + glycine + H2O = (6S)-5,6,7,8-tetrahydrofolate + L-serine [RHEA:15481]
  Cofactors: pyridoxal 5'-phosphate
  Location: Cytoplasm
  Evidence for the pathway: by sequence model

Pathway: tetrahydrofolate interconversion (one-carbon metabolism) in Acidothermus cellulolyticus (strain ATCC 43068 / DSM 8971 / 11B).
